RHEA:39203: (2E)-tetracosenoyl-CoA + NADPH + H(+) = tetracosanoyl-CoA + NADP(+)

Left side:
- (2E)-tetracosenoyl-CoA [trans-2-tetracosenoyl-CoA(4−)]: CHEBI:74693; formula C45H76N7O17P3S, charge -4; SMILES CCCCCCCCCCCCCCCCCCCCC/C=C/C(=O)SCCNC(=O)CCNC(=O)[C@H](O)C(C)(C)COP(=O)([O-])OP(=O)([O-])OC[C@H]1O[C@@H](n2cnc3c(N)ncnc32)[C@H](O)[C@@H]1OP(=O)([O-])[O-]
- NADPH [NADPH(4−)]: CHEBI:57783; formula C21H26N7O17P3, charge -4; SMILES NC(=O)C1=CN([C@@H]2O[C@H](COP(=O)([O-])OP(=O)([O-])OC[C@H]3O[C@@H](n4cnc5c(N)ncnc54)[C@H](OP(=O)([O-])[O-])[C@@H]3O)[C@@H](O)[C@H]2O)C=CC1
- H(+) [hydron]: CHEBI:15378; formula H, charge 1; SMILES [H+]
Right side:
- tetracosanoyl-CoA [tetracosanoyl-CoA(4−)]: CHEBI:65052; formula C45H78N7O17P3S, charge -4; SMILES CCCCCCCCCCCCCCCCCCCCCCCC(=O)SCCNC(=O)CCNC(=O)[C@H](O)C(C)(C)COP(=O)([O-])OP(=O)([O-])OC[C@H]1O[C@@H](n2cnc3c(N)ncnc32)[C@H](O)[C@@H]1OP(=O)([O-])[O-]
- NADP(+) [NADP(3−)]: CHEBI:58349; formula C21H25N7O17P3, charge -3; SMILES NC(=O)c1ccc[n+]([C@@H]2O[C@H](COP(=O)([O-])OP(=O)([O-])OC[C@H]3O[C@@H](n4cnc5c(N)ncnc54)[C@H](OP(=O)([O-])[O-])[C@@H]3O)[C@@H](O)[C@H]2O)c1
Reaction SMILES (left to right): CCCCCCCCCCCCCCCCCCCCC/C=C/C(=O)SCCNC(=O)CCNC(=O)[C@H](O)C(C)(C)COP(=O)([O-])OP(=O)([O-])OC[C@H]1O[C@@H](N2C=NC3=C2N=CN=C3N)[C@H](O)[C@@H]1OP(=O)([O-])[O-].NC(=O)C1=CN([C@@H]2O[C@H](COP(=O)([O-])OP(=O)([O-])OC[C@H]3O[C@@H](N4C=NC5=C4N=CN=C5N)[C@H](OP(=O)([O-])[O-])[C@@H]3O)[C@@H](O)[C@H]2O)C=CC1.[H+]>>CCCCCCCCCCCCCCCCCCCCCCCC(=O)SCCNC(=O)CCNC(=O)[C@H](O)C(C)(C)COP(=O)([O-])OP(=O)([O-])OC[C@H]1O[C@@H](N2C=NC3=C2N=CN=C3N)[C@H](O)[C@@H]1OP(=O)([O-])[O-].NC(=O)C1=CC=C[N+]([C@@H]2O[C@H](COP(=O)([O-])OP(=O)([O-])OC[C@H]3O[C@@H](N4C=NC5=C4N=CN=C5N)[C@H](OP(=O)([O-])[O-])[C@@H]3O)[C@@H](O)[C@H]2O)=C1
Status: approved, chemically balanced.
Gene Ontology function: GO:0019166 trans-2-enoyl-CoA reductase (NADPH) activity
Specific form of: a very-long-chain 2,3-saturated fatty acyl-CoA + NADP(+) = a very-long-chain (2E)-enoyl-CoA + NADPH + H(+) (RHEA:14473)

Enzymes curated in Swiss-Prot (1 proteins, 1 organisms):
- Saccharomyces cerevisiae (strain ATCC 204508 / S288c) (Baker's yeast): TSC13, Very-long-chain enoyl-CoA reductase (Q99190; physiological direction left-to-right; experimental; PMID:17719544)

Literature: PMID:12482854
